fluoroaluminum
Bos taurus, Comparative Toxicogenomics Database, MeSH C053629

Effects on cell and tissue processes:
- fluoroaluminum results in increased activation of adenylate cyclase activity, in Trabecular Meshwork, Subcellular Fractions (PMID 8103041)
